One subsystem of iEcE24377_1341, a genome-scale metabolic model of Escherichia coli O139:H28 str. E24377A: 10 reactions and 13 genes.

- L-Alanine <=> D-Alanine in the cytosol. Alanine racemase (EC 5.1.1.1), encoded by alr1 [EcE24377A_1335] or alr2 [EcE24377A_4605].
- D-Alanine + Flavin adenine dinucleotide oxidized + H2O => Flavin adenine dinucleotide reduced + Ammonium + Pyruvate in the cytosol. D-Amino acid dehydrogenase (EC 1.4.99.1), encoded by dadA [EcE24377A_1334].
- 2-Oxoglutarate + L-Alanine <=> L-Glutamate + Pyruvate in the cytosol. L-alanine transaminase (EC 2.6.1.2), encoded by EcE24377A_2583 or EcE24377A_2668.
- 2-Oxoglutarate + L-Aspartate <=> L-Glutamate + Oxaloacetate in the cytosol. Aspartate transaminase (EC 2.6.1.1), encoded by aspC [EcE24377A_1027].
- L-Asparagine + H2O => L-Aspartate + Ammonium in the periplasm. L-asparaginase (EC 3.5.1.38, 3.5.5.4, 3.5.1.1), encoded by ansB [EcE24377A_3301].
- 3-Methyl-2-oxobutanoate + L-Alanine => Pyruvate + L-Valine in the cytosol. Valine-pyruvate aminotransferase (EC 2.6.1.66), encoded by EcE24377A_4069.
- L-Aspartate => Fumarate + Ammonium in the cytosol. L-aspartase (EC 4.3.1.1), encoded by aspA [EcE24377A_4694].
- L-Asparagine + H2O => L-Aspartate + Ammonium in the cytosol. L-asparaginase (EC 3.5.1.38, 3.5.5.4, 3.5.1.1), encoded by ansA [EcE24377A_1991] or EcE24377A_0899.
- L-Aspartate + ATP + L-Glutamine + H2O => AMP + L-Asparagine + L-Glutamate + H+ + Diphosphate in the cytosol. Asparagine synthase (glutamine-hydrolysing) (EC 6.3.5.4), encoded by asnB [EcE24377A_0699].
- L-Aspartate + ATP + Ammonium => AMP + L-Asparagine + H+ + Diphosphate in the cytosol. Asparagine synthetase (EC 6.3.1.1, 6.3.5.4), encoded by asnA [EcE24377A_4260].

Genes: alr1, alr2, EcE24377A_2583, EcE24377A_2668, aspA, aspC, ansA, EcE24377A_0899, ansB, asnB, asnA, dadA, EcE24377A_4069

Subsystem: Alanine and Aspartate Metabolism